RNA pseudouridylate synthase domain containing
Organism: Homo sapiens
Source: HGNC, mainclass

Members (4):
1. RPUSD1, RPUSD2, RPUSD3, RPUSD4